Comparison of the known purinergic signaling pathways of animals to a hypothetical pathway in plants
Extracellular ATP signaling in plants. Kiwamu Tanaka, et al. Trends Cell Biol. ;20(10):601-608. PMC4864069, Figure 3

Comparison of the known purinergic signaling pathways of animals to a hypothetical pathway in plants. Several aspects of the cellular responses caused by purinergic stimuli are shared between mammals and plants such as elevation of cytosolic free calcium concentration ([Ca2+]cyt), ROS, NO, and membrane conductance changes. In mammals, signaling occurs via P2X ionotropic receptors and P2Y metabotropic receptors via heterotrimeric G protein (Gαβγ) and phospholipase C (PLC) (and occasionally mediated by adenylate cyclase, integrins, and growth factor receptors [,]), whereas in plants the purinergic receptor(s) and the exact role of the heterotrimeric G protein have not been identified but are clearly different than in animals. Abbreviations: Cyt, cytoplasm; ECM, extracellular matrix; PM, plasma membrane.

Automatic matches of the figure's words to Homo sapiens gene names (unchecked): PLCB4, PLCB1, PLCD3, PLCB3, PLCE1, PLCB2, PLCD4, PLCG2, WDTC1, PLCG1, PLCD1, PLCZ1
